Caption: (A) The lead compound Bu4ManNAc is used for illustrative purposes; if extracellular esterase/lipase degradation is relatively slow (left) then the intact molecule will enter the cell; alternately if ester hydrolysis is relatively fast (right) a partially degraded metabolite such as 3,4,6-O-Bu3ManNAc will enter the cell (B). In either case, the butanoylated analog is subject to further esterase processing to ultimately produce fully deprotected ManNAc (B), which can also be derived from 1,3,4-O-Bu3ManNAc (or other partially deprotected intermediates, not shown) (C) and used by the sialic acid biosynthetic pathway (as described in detail elsewhere,) to produced sialic acid and sialylated glycans. (D) Similar esterase processing occurs for peracetylated ManNAc (illustrated) and its hydrolysis products as well as to N-acyl, R-modified analogs (such as the azido analogs shown in ).
Paper: Extracellular and Intracellular Esterase Processing of SCFA-Hexosamine Analogs: Implications for Metabolic Glycongineering and Drug Delivery. Mohit P. Mathew, et al. Bioorg Med Chem Lett. ;22(22):6929-6933. PMC3530194, Figure 1
Pathway figure: Extracellular and Intracellular Esterase Processing of SCFA-Hexosamine Analogs: Implications for Metabolic Glycongineering and Drug Delivery
